Reaction: Lysophosphatidic acid(plasmodium,C18:2) (MNXM1092559) + (9Z,12Z)-octadecadienoyl-CoA (MNXM735506) = Phosphatidic acid(plasmodium,C18:2,C18:2) (MNXM1093606) + CoA (MNXM727276)
Not balanced or not checked.
Compounds:
- Lysophosphatidic acid(plasmodium,C18:2) (MNXM1092559; biggM:alpa_pf_18_2)
- (9Z,12Z)-octadecadienoyl-CoA (MNXM735506; chebi:57383), C39H62N7O17P3S, charge -4, SMILES CCCCC/C=C\C/C=C\CCCCCCCC(=O)SCCNC(=O)CCNC(=O)[C@H](O)C(C)(C)COP(=O)([O-])OP(=O)([O-])OC[C@H]1O[C@@H](N2C=NC3=C2N=CN=C3N)[C@H](O)[C@@H]1OP(=O)([O-])[O-]
- Phosphatidic acid(plasmodium,C18:2,C18:2) (MNXM1093606; biggM:pa_pf_18_2_18_2)
- CoA (MNXM727276; chebi:57287), C21H32N7O16P3S, charge -4, SMILES CC(C)(COP(=O)([O-])OP(=O)([O-])OC[C@H]1O[C@@H](N2C=NC3=C2N=CN=C3N)[C@H](O)[C@@H]1OP(=O)([O-])[O-])[C@@H](O)C(=O)NCCC(=O)NCCS

The same reaction in each source database:
- BiGG: Coenzyme A + Phosphatidic acid(plasmodium,C18:2,C18:2) = Linoleic coenzyme A + Lysophosphatidic acid(plasmodium,C18:2)

Names: 1-acylglycerol-3-phosphateO-acyl transferase1(C18:2,C18:2)

Source identifiers: BiGG AGPAT1_18_2_18_3
MetaNetX MNXR154447
